OR5M10 (olfactory receptor, family 5, subfamily M, member 10)
Signalling relations curated in SPIKE. Organism: Homo sapiens.

Member of: Olfactory receptors-F5 (family)